TGFB Pathway: A Pharmacological Target in Hepatocellular Carcinoma?
The TGF-β Pathway: A Pharmacological Target in Hepatocellular Carcinoma?. Ester Gonzalez-Sanchez, et al. Cancers (Basel). 2021 Jul;13(13):3248. PMC8268320, F3

Schematic representation of the different strategies targeting TGF-β signaling for cancer therapy. According to their mechanism of action, directed against TGF-β expression, cytokine blockade or signaling inhibition, these strategies fall under different categories: (i) Antisense oligonucleotides; (ii) Neutralizing antibodies; (iii) Ligand traps; (iv) Small molecule inhibitors (kinase inhibitors). LAP: Latency Associated Peptide, LTBP: latent TGF-β binding proteins. Figure was created with BioRender.com.

Candidate Homo sapiens genes, from OCR of the figure and alias matching: IL15, CTLA4, 100187907, LAP
